SEED subsystem: CBSS-562.2.peg.5158 SK3 including

Functional roles, each with the reactions it catalyses.

Shikimate kinase III (EC 2.7.1.71)
  ATP + Shikimate <=> ADP + H+ + 3-phosphoshikimate (rxn01739)

Class: Clustering-based subsystems